Published model iPP668: Other Amino Acid Metabolism
Organism: an organism that the file does not name
6 reactions.
The model file names no subsystems; reactions are grouped by the subsystem or pathway that their identifiers have in BiGG, VMH, KEGG or MetaCyc, so a group may be only a fragment of its pathway.

1. Aminobutyraldehyde dehydrogenase  mitochondrial (ABUTDm), EC 1.2.1.-, 1.2.1.19, 1.2.1.3
   4abutn + h2o + nad -> 4abut + 2 h + nadh  (mitochondria)

2. Glycylpeptide N tetradecanoyltransferase (GLPT), EC 2.3.1.97
   glp + tdcoa -> coa + tglp  (cytoplasm)

3. Nitrilase (NTRLASE2), EC 3.5.5.1
   aprop + 2 h2o -> ala-L + nh4  (cytoplasm)

4. G glutamyltransferase (GTMLT), EC 2.3.2.2
   ala-L + gthrd -> cgly + gluala  (cytoplasm)

5. Nitrilase (NTRLASE3), EC 3.5.5.1
   acybut + 2 h2o -> glu-L + nh4  (cytoplasm)

6. Peptide alpha N acetyltransferase (PEPAT), EC 2.3.1.88
   accoa + pepd -> apep + coa + h  (cytoplasm)